RHEA:73011: L-leucine(in) = L-leucine(out)

Left side:
- L-leucine [L-leucine zwitterion] (inside): CHEBI:57427; formula C6H13NO2, charge 0; SMILES CC(C)C[C@H]([NH3+])C(=O)[O-]
Right side:
- L-leucine [L-leucine zwitterion] (outside): CHEBI:57427; formula C6H13NO2, charge 0; SMILES CC(C)C[C@H]([NH3+])C(=O)[O-]
Reaction SMILES (left to right): CC(C)C[C@H]([NH3+])C(=O)[O-]>>CC(C)C[C@H]([NH3+])C(=O)[O-]
Status: approved, transport across a membrane, chemically balanced.
Cross-references: Reactome R-HSA-352103.3; Reactome R-HSA-352107.3; Reactome R-HSA-352191.4; Reactome R-HSA-352232.6; Reactome R-HSA-9672770.5; MetaCyc RXN66-447

Enzymes curated in Swiss-Prot (30 proteins, 10 organisms):
- Danio rerio (Zebrafish) (Brachydanio rerio): slc38a9, Neutral amino acid transporter 9 (Q08BA4; experimental; PMID:33296665)
- Homo sapiens (Human): SLC38A8, Solute carrier family 38 member 8 (A6NNN8; by similarity); SLC7A4, Solute carrier family 7 member 4 (O43246; experimental; PMID:41904136); SLC43A1, Large neutral amino acids transporter small subunit 3 (O75387; experimental; PMID:12930836, PMID:26305885); SLC43A2, Large neutral amino acids transporter small subunit 4 (Q8N370; experimental; PMID:15659399, PMID:26305885); SLC38A9, Neutral amino acid transporter 9 (Q8NBW4; experimental; PMID:29053970); SLC25A44, Solute carrier family 25 member 44 (Q96H78; by similarity); SLC38A10, Solute carrier family 38 member 10 (Q9HBR0; physiological direction right-to-left; by similarity); SLC7A8, Large neutral amino acids transporter small subunit 2 (Q9UHI5; experimental; PMID:26305885)
- Mus musculus (Mouse): Slc38a8, Solute carrier family 38 member 8 (Q5HZH7; experimental; PMID:25451601); Slc38a10, Solute carrier family 38 member 10 (Q5I012; physiological direction right-to-left; experimental; PMID:35450293); Slc38a9, Neutral amino acid transporter 9 (Q8BGD6; by similarity); Slc25a44, Solute carrier family 25 member 44 (Q8BGF9; curator inference; PMID:31435015); Slc7a4, Solute carrier family 7 member 4 (Q8BLQ7; by similarity); Slc43a1, Large neutral amino acids transporter small subunit 3 (Q8BSM7; experimental; PMID:17322374); Slc43a2, Large neutral amino acids transporter small subunit 4 (Q8CGA3; curator inference; PMID:25480797); Slc7a8, Large neutral amino acids transporter small subunit 2 (Q9QXW9; by similarity)
- Toxoplasma gondii (strain ATCC 50611 / Me49): ApiAT6-1, Amino acid transporter 6-1 (A0A125YQS6; experimental; PMID:34432856)
- Bos taurus (Bovine): SLC43A2, Large neutral amino acids transporter small subunit 4 (Q0VCM6; by similarity)
- Oryctolagus cuniculus (Rabbit): SLC7A8, Large neutral amino acids transporter small subunit 2 (Q9N1Q4; by similarity)
- Pongo abelii (Sumatran orangutan) (Pongo pygmaeus abelii): SLC7A8, Large neutral amino acids transporter small subunit 2 (Q5RAE3; by similarity); SLC38A10, Solute carrier family 38 member 10 (Q5RC98; physiological direction right-to-left; by similarity); SLC25A44, Solute carrier family 25 member 44 (Q5RD67; by similarity); SLC43A2, Large neutral amino acids transporter small subunit 4 (Q5RF58; by similarity)
- Rattus norvegicus (Rat): Slc38a10, Solute carrier family 38 member 10 (E9PT23; physiological direction right-to-left; by similarity); Slc38a9, Neutral amino acid transporter 9 (Q3B8Q3; by similarity); Slc7a8, Large neutral amino acids transporter small subunit 2 (Q9WVR6; by similarity)
- Xenopus laevis (African clawed frog): slc38a9, Neutral amino acid transporter 9 (Q6DFK0; by similarity)
- Xenopus tropicalis (Western clawed frog) (Silurana tropicalis): slc43a2, Large neutral amino acids transporter small subunit 4 (A4IHK6; by similarity); slc38a9, Neutral amino acid transporter 9 (Q5M7S0; by similarity)

Literature: PMID:15659399, PMID:29053970, PMID:12930836, PMID:28091567, PMID:33296665
